Organism: Homo sapiens

Regulation collected from pathway and interaction resources:
- NOTCH1 (Neurogenic locus notch homolog protein 1) induces transcription of [this gene product] [SIGNOR; PMID 16990763]

Intercellular roles and location: intracellular

Target: TCFL5
Identifier: Q9UL49
Protein name: Transcription factor-like 5 protein